UPF1
Organism: Homo sapiens

Complexes listed under this subunit:
UPF1 x2, UPF2 x2 [PDB; PDB:2wjv]
SMG6 x6, UPF1 x6 [PDB; PDB:8rxb]
UPF1 x2 [PDB; PDB:2iyk, PDB:2gk6]
SMG8, UPF1, SMG1, SMG9 [PDB; PDB:6z3r]
Upf-EJC: UPF1, UPF3B, UPF2 [CORUM, Compleat, SIGNOR; PMID 11163187]
DCP1A-NR3C1-PNRC2-UPF1-complex: NR3C1, UPF1, DCP1A, PNRC2 [CORUM; PMID 25775514]
SMG-1-UPF-ERF1-ERF3 complex (SURF): GSPT1, ETF1, UPF1, SMG1 [CORUM; PMID 16452507]
Upf complex (UPF1, UPF2, UPF3a): UPF1, UPF3A, UPF2 [CORUM, Compleat; PMID 11163187]
HT_DM_Cluster62: CASC3, LRPPRC, BICD2, UPF1, BICD1, SLIRP, METTL17 [Compleat; PMID 22036573]
SMG-1-Upf1-eRF1-eRF3 complex (SURF): GSPT1, ETF1, GSPT2, UPF1, SMG1 [Compleat; PMID 16452507]
Nonsense-mediated mRNA decay pathway complex: AQR, UPF1, UPF3B, UPF2, ZNFX1 [Compleat; PMID 9032286]
mRNA decay complex (UPF1, UPF2, UPF3B, DCP2, XRN1, XRN2, EXOSC2, EXOSC4, EXOSC10, PARN): PARN, EXOSC10, EXOSC2, DCP2, XRN1, UPF1, UPF3B, XRN2, UPF2, EXOSC4 [CORUM, Compleat; PMID 14527413]